8-isoprostaglandin E2
organism not stated, Comparative Toxicogenomics Database, MeSH C011987

Effects on cell and tissue processes:
- 3-methyl-2-(3-pyridyl)-1-indoleoctanoic acid inhibits the reaction [8-isoprostaglandin E2 results in increased cell death], in Oligodendroglia, Stem Cells (PMID 15223069)
- 8-isoprostaglandin E2 results in increased cell death, in Oligodendroglia, Stem Cells (PMID 15223069)
- Acetylcysteine inhibits the reaction [8-isoprostaglandin E2 results in increased cell death], in Oligodendroglia, Stem Cells (PMID 15223069)
- [Buthionine Sulfoximine results in decreased abundance of Glutathione] promotes the reaction [8-isoprostaglandin E2 results in increased cell death], in Oligodendroglia (PMID 15223069)
- Ibuprofen inhibits the reaction [8-isoprostaglandin E2 results in increased cell death], in Oligodendroglia, Stem Cells (PMID 15223069)
- 8-isoprostaglandin E2 results in increased vasoconstriction (PMID 7717189)
